4-hydroxy-4-(3-pyridyl)butanoic acid
Homo sapiens, Comparative Toxicogenomics Database, MeSH C117710

Interactions in context:
- CYP2A13 protein results in increased abundance of 4-hydroxy-4-(3-pyridyl)butanoic acid (PMID 27567546)
- [CYP2A13 protein results in increased metabolism of N'-nitrosonornicotine] which results in increased abundance of 4-hydroxy-4-(3-pyridyl)butanoic acid (PMID 27567546)
